A drug

## Properties
* Formula: C38H59FO6
* Exact mass: 630.4296
* Mol weight: 630.87

## Efficacy
* Anti-inflammatory, Antirheumatic, Glucocorticoid receptor agonist

## Targets
* NR3C1 (GR)

## Pathways of the targets
* Neuroactive ligand-receptor interaction (hsa04080)

## Metabolism
* Enzyme: CYP3A4

## Interactions
* CYP induction: CYP3A4

## Class
* Anti-inflammatory
* DG01955  Corticosteroid
* DG02068  Glucocorticoid
* Metabolizing enzyme substrate
* DG01633  CYP3A/CYP3A4 substrate
* DG02913  CYP3A4 substrate
* Metabolizing enzyme inducer
* DG02853  CYP3A/CYP3A4 inducer
* DG01635  CYP3A4 inducer

The drug described above: Dexamethasone palmitate (JAN)
KEGG drug D01615
Also called: Dexamethasone 21-palmitate; Limethason (TN)

## Classification
* Anatomical Therapeutic Chemical (ATC) classification > A ALIMENTARY TRACT AND METABOLISM > A01 STOMATOLOGICAL PREPARATIONS > A01A STOMATOLOGICAL PREPARATIONS > A01AC Corticosteroids for local oral treatment > A01AC02 Dexamethasone
* Anatomical Therapeutic Chemical (ATC) classification > C CARDIOVASCULAR SYSTEM > C05 VASOPROTECTIVES > C05A AGENTS FOR TREATMENT OF HEMORRHOIDS AND ANAL FISSURES FOR TOPICAL USE > C05AA Corticosteroids > C05AA09 Dexamethasone
* Anatomical Therapeutic Chemical (ATC) classification > D DERMATOLOGICALS > D07 CORTICOSTEROIDS, DERMATOLOGICAL PREPARATIONS > D07A CORTICOSTEROIDS, PLAIN > D07AB Corticosteroids, moderately potent (group II) > D07AB19 Dexamethasone
* Anatomical Therapeutic Chemical (ATC) classification > D DERMATOLOGICALS > D07 CORTICOSTEROIDS, DERMATOLOGICAL PREPARATIONS > D07X CORTICOSTEROIDS, OTHER COMBINATIONS > D07XB Corticosteroids, moderately potent, other combinations > D07XB05 Dexamethasone
* Anatomical Therapeutic Chemical (ATC) classification > D DERMATOLOGICALS > D10 ANTI-ACNE PREPARATIONS > D10A ANTI-ACNE PREPARATIONS FOR TOPICAL USE > D10AA Corticosteroids, combinations for treatment of acne > D10AA03 Dexamethasone
* Anatomical Therapeutic Chemical (ATC) classification > H SYSTEMIC HORMONAL PREPARATIONS, EXCL. SEX HORMONES AND INSULINS > H02 CORTICOSTEROIDS FOR SYSTEMIC USE > H02A CORTICOSTEROIDS FOR SYSTEMIC USE, PLAIN > H02AB Glucocorticoids > H02AB02 Dexamethasone
* Anatomical Therapeutic Chemical (ATC) classification > R RESPIRATORY SYSTEM > R01 NASAL PREPARATIONS > R01A DECONGESTANTS AND OTHER NASAL PREPARATIONS FOR TOPICAL USE > R01AD Corticosteroids > R01AD03 Dexamethasone
* Anatomical Therapeutic Chemical (ATC) classification > S SENSORY ORGANS > S01 OPHTHALMOLOGICALS > S01B ANTIINFLAMMATORY AGENTS > S01BA Corticosteroids, plain > S01BA01 Dexamethasone
* Anatomical Therapeutic Chemical (ATC) classification > S SENSORY ORGANS > S01 OPHTHALMOLOGICALS > S01C ANTIINFLAMMATORY AGENTS AND ANTIINFECTIVES IN COMBINATION > S01CB Corticosteroids/antiinfectives/mydriatics in combination > S01CB01 Dexamethasone
* Anatomical Therapeutic Chemical (ATC) classification > S SENSORY ORGANS > S02 OTOLOGICALS > S02B CORTICOSTEROIDS > S02BA Corticosteroids > S02BA06 Dexamethasone
* Anatomical Therapeutic Chemical (ATC) classification > S SENSORY ORGANS > S03 OPHTHALMOLOGICAL AND OTOLOGICAL PREPARATIONS > S03B CORTICOSTEROIDS > S03BA Corticosteroids > S03BA01 Dexamethasone
* Therapeutic category of drugs in Japan > 2  Agents affecting individual organs > 24  Hormones > 245  Adrenal hormone preparations > 2454  Fluorinated adrenocorticotropic hormones
* Drug groups > Anti-inflammatory > DG01955  Corticosteroid > DG02068  Glucocorticoid > DG00011  Dexamethasone
* Drug groups > Metabolizing enzyme substrate > DG01633  CYP3A/CYP3A4 substrate > DG02913  CYP3A4 substrate > DG00011  Dexamethasone
* Drug groups > Metabolizing enzyme inducer > DG02853  CYP3A/CYP3A4 inducer > DG01635  CYP3A4 inducer > DG00011  Dexamethasone
* Target-based classification of drugs > Nuclear receptors > Estrogen like receptors > 3-Ketosteroid receptor > NR3C1 (GR)
* Drug metabolizing enzymes and transporters [br08309.html] > Drug metabolizing enzymes

## Comment
* Therapeutic category: 2454
* ATC code: A01AC02 C05AA09 D07AB19 D07XB05 D10AA03 H02AB02 R01AD03 S01BA01 S01CB01 S02BA06 S03BA01
* Chemical structure group: DG00011
* Product (DG00011): D00292<JP/US> D00975<JP/US> D01510<JP> D01615<JP> D01632<JP> D01948<JP> D07073<JP>

## Cross-references
* CAS: 14899-36-6
* PubChem: 7848678
* ChEBI: 31471
* LigandBox: D01615
* J-GLOBAL: J265.157B
